MNXR195095: reaction in the MetaNetX namespace

Reaction: APIKGV-Edans + Dabcyl-FRLKGG = Dabcyl-FRLKGGAPIKGV-Edans + H2O
Not balanced or not checked.
Compounds:
- APIKGV-Edans (MNXM1137409; sabiorkM:32000)
- Dabcyl-FRLKGG (MNXM1137410; sabiorkM:32001)
- Dabcyl-FRLKGGAPIKGV-Edans (MNXM1137411; sabiorkM:32002)
- H2O (WATER; mnx:WATER), H2O, charge 0, SMILES [H]O[H]
EC numbers: 3.4.22.n14

The same reaction in each source database:
- SABIO-RK 15701: H2O + Dabcyl-FRLKGGAPIKGV-Edans = APIKGV-Edans + Dabcyl-FRLKGG
